EC 1.1.1.264: L-idonate 5-dehydrogenase [NAD(P)(+)]

Reaction catalysed:
- L-idonate + NAD(+) = 5-dehydro-D-gluconate + NADH + H(+)
- L-idonate + NADP(+) = 5-dehydro-D-gluconate + NADPH + H(+)
Other names: L-idonate 5-dehydrogenase
Comments:
- The enzyme from the bacterium Escherichia coli is specific for 5-dehydro-D-gluconate. cf. EC 1.1.1.366.
Class: Oxidoreductases (EC 1.-.-.-) > Acting on the CH-OH group of donors (EC 1.1.-.-) > With NAD(+) or NADP(+) as acceptor (EC 1.1.1.-)
Rhea reactions: L-idonate + NAD(+) = 5-dehydro-D-gluconate + NADH + H(+) (RHEA:21172); L-idonate + NADP(+) = 5-dehydro-D-gluconate + NADPH + H(+) (RHEA:21176)
Cofactors recorded on its proteins: Zn(2+) (1)
Pathways recorded on its proteins:
- Carbohydrate acid metabolism; L-idonate degradation (1)

Swiss-Prot proteins (1 in 1 organisms):
- Escherichia coli (strain K12): idnD (P39346)
